(-)-lariciresinol reductase
EC 1.23.1.4
Class: Oxidoreductases > Reducing C-O-C group as acceptor > With NADH or NADPH as donor
Systematic name: (+)-secoisolariciresinol:NADP+ oxidoreductase
Also called: pinoresinol/lariciresinol reductase; pinoresinol-lariciresinol reductases; (-)-pinoresinol-(-)-lariciresinol reductase; PLR

## Reaction
  (+)-secoisolariciresinol + NADP+ = (-)-lariciresinol + NADPH + H+

## Reactions in KEGG
  (+)-Secoisolariciresinol + NADP+ <=> (-)-Lariciresinol + NADPH + H+ (R10228)

## Substrates
  (+)-secoisolariciresinol; NADP+

## Products
  (-)-lariciresinol; NADPH; H+

## Pathways
  Biosynthesis of various plant secondary metabolites (map00999)
  Biosynthesis of secondary metabolites (map01110)

## Comment
  The reaction is catalysed in vivo in the opposite direction to that shown. A multifunctional enzyme that also reduces (-)-pinoresinol [EC 1.23.1.3, (-)-pinoresinol reductase]. Isolated from the plants Thuja plicata (western red cedar) [1] and Linum corymbulosum [2].

## Orthologs
  pinoresinol/lariciresinol reductase (PLR, K21568): Arabidopsis PRR1, PRR2

## History
  EC 1.23.1.4 created 2013

## References
  Fujita M et al. Recombinant pinoresinol-lariciresinol reductases from western red cedar (Thuja plicata) catalyze opposite enantiospecific conversions. J Biol Chem 274:618-27 (1999) PMID:9872995
  Hemmati S et al. (+)-Pinoresinol/(-)-lariciresinol reductase from Linum perenne Himmelszelt involved in the biosynthesis of justicidin B. FEBS Lett 581:603-10 (2007) PMID:17257599
